EC 2.7.1.159: inositol-1,3,4-trisphosphate 5/6-kinase (BRENDA) (part 2 of 2)
Reaction: ATP + 1D-myo-inositol 1,3,4-trisphosphate = ADP + 1D-myo-inositol 1,3,4,5-tetrakisphosphate

Protein in Bos taurus: calf [Wilson 1996, Wilson 2001]
Natural substrates and products in Bos taurus: ATP + 1D-myo-inositol-1,3,4-trisphosphate -> ADP + 1D-myo-inositol-1,3,4,5-tetrakisphosphate [Wilson 2001]; ATP + 1D-myo-inositol-1,3,4-trisphosphate -> ADP + 1D-myo-inositol-1,3,4,6-tetrakisphosphate [Wilson 2001]; the enzyme is involved in both the inositol phosphate and the stress response pathways which are linked by the enzyme, overview [Wilson 2001]
Substrates and products in Bos taurus: ATP + 1D-myo-inositol-1,3,4-trisphosphate -> ADP + 1D-myo-inositol-1,3,4,5-tetrakisphosphate (lower activity compared to 1D-myo-inositol-1,3,4,6-tetrakisphosphate formation) [Wilson 1996]; ATP + 1D-myo-inositol-1,3,4-trisphosphate -> ADP + 1D-myo-inositol-1,3,4,6-tetrakisphosphate (higher activity compared to 1D-myo-inositol-1,3,4,5-tetrakisphosphate formation) [Wilson 1996]; ATP + 1D-myo-inositol-1,3,4-trisphosphate -> ADP + 1D-myo-inositol-1,3,4,5-tetrakisphosphate (5fold lower activity compared to 1D-myo-inositol-1,3,4,6-tetrakisphosphate formation) [Wilson 2001]; ATP + 1D-myo-inositol-1,3,4-trisphosphate -> ADP + 1D-myo-inositol-1,3,4,6-tetrakisphosphate (5fold higher activity compared to 1D-myo-inositol-1,3,4,5-tetrakisphosphate formation) [Wilson 2001]; ATP + ATF-2 -> ADP + phosphorylated ATF-2 (phosphorylation predominantly on serine residues) [Wilson 2001]; ATP + c-Jun -> ADP + phosphorylated c-Jun [Wilson 2001]; the enzyme is part of the COP9 signalosome complex consisting of 8 proteins [Wilson 2001]
Cofactors in Bos taurus: ATP [Wilson 1996, Wilson 2001]
Metals and ions in Bos taurus: Mg2+ [Wilson 1996, Wilson 2001]; Mn2+ (activates the protein phopshorylation, but inhibits the inositol-1,3,4-trisphosphate 5/6-kinase reaction) [Wilson 2001]
Inhibitors (-) in Bos taurus: 1D-myo-inositol-3,4,5,6-tetrakisphosphate (inhibits the 5/6-kinase activities, but not the phosphorylation of ATF-2) [Wilson 2001]; Mn2+ (activates the protein phopshorylation, but inhibits the inositol-1,3,4-trisphosphate 5/6-kinase reaction) [Wilson 2001]
Ki in Bos taurus: 0.00003 mM for 1D-myo-inositol-3,4,5,6-tetrakisphosphate (pH 7.5, 37°C) [Wilson 2001]
KM in Bos taurus: 0.00008 mM for 1D-myo-inositol-1,3,4-trisphosphate [Wilson 1996]
Specific activity in Bos taurus: 25-48 µmol/min/mg (calf brain) [Wilson 1996]; 372 µmol/min/mg (purified enzyme) [Wilson 1996]; 372 µmol/min/mg (purified calf brain enzyme, substrate 1D-myo-inositol-1,3,4-trisphosphate) [Wilson 2001]
Source tissue in Bos taurus: brain [Wilson 1996, Wilson 2001]
Subunits in Bos taurus: x * 36000-38000, proteolytically C-terminally truncated enzyme, SDS-PAGE, x * 48000, SDS-PAGE [Wilson 1996]
Molecular weight in Bos taurus: 48000 Da (x * 36000-38000, proteolytically C-terminally truncated enzyme, SDS-PAGE, x * 48000, SDS-PAGE) [Wilson 1996]
pH optimum in Bos taurus: 7.5 (assay at) [Wilson 1996, Wilson 2001]
Temperature optimum in Bos taurus: 37 °C (assay at) [Wilson 1996, Wilson 2001]
Cloning in Bos taurus: DNA and N-terminal amino acid sequence determination and analysis [Wilson 1996]
Purification in Bos taurus: 12900fold from brain by ion exchange chromatography, and heparin/inositol hexakisphosphate affinity chromatography [Wilson 1996]; partially as COP9 signalosome complex and further as a single protein [Wilson 2001]

Protein in Entamoeba histolytica: ITPK1 (Q9XYQ1) [Field 2000, Miller 2005]
Reaction and mechanism in Entamoeba histolytica: ATP + 1D-myo-inositol-1,3,4-trisphosphate = ADP + 1D-myo-inositol-1,3,4,5-tetrakisphosphate (determination of substrate binding sites, catalytic reaction mechanism) [Miller 2005]; ATP + 1D-myo-inositol-1,3,4-trisphosphate = ADP + 1D-myo-inositol-1,3,4,6-tetrakisphosphate (determination of substrate binding sites, catalytic reaction mechanism) [Miller 2005]
Natural substrates and products in Entamoeba histolytica: ATP + 1D-myo-inositol-1,3,4-trisphosphate -> ADP + 1D-myo-inositol-1,3,4,5-tetrakisphosphate [Field 2000, Miller 2005]; ATP + 1D-myo-inositol-1,3,4-trisphosphate -> ADP + 1D-myo-inositol-1,3,4,6-tetrakisphosphate [Field 2000, Miller 2005]
Substrates and products in Entamoeba histolytica: ATP + 1D-myo-inositol-1,3,4-trisphosphate -> ADP + 1D-myo-inositol-1,3,4,5-tetrakisphosphate (product: the formation of 1D-myo-inositol-1,3,4,6-tetrakisphosphate is slightly preferred compared to formation of 1D-myo-inositol-1,3,4,5-tetrakisphosphate, ratio 1.5:1) [Field 2000]; ATP + 1D-myo-inositol-1,3,4-trisphosphate -> ADP + 1D-myo-inositol-1,3,4,6-tetrakisphosphate (product: the formation of 1D-myo-inositol-1,3,4,6-tetrakisphosphate is slightly preferred compared to formation of 1D-myo-inositol-1,3,4,5-tetrakisphosphate, ratio 1.5:1) [Field 2000]; the enzyme also preferably performs the phosphoinositol trisphosphate 3-kinase reaction with 1D-myo-inositol-1,4,5-trisphosphate as substrate, EC 2.7.1.127, no activity with 1D-myo-inositol-1,4-bisphosphate [Field 2000]; the enzyme shows multiple activities [Miller 2005]
Cofactors in Entamoeba histolytica: ATP [Field 2000, Miller 2005]
Metals and ions in Entamoeba histolytica: Mg2+ [Miller 2005]
Activators (+) in Entamoeba histolytica: enzyme expression is slightly induced by heat shock [Field 2000]
Variants in Entamoeba histolytica: construction of diverse mutants and analysis of the function of the residues in catalysis and substrate binding, overview [Miller 2005]
pH optimum in Entamoeba histolytica: 7.2 (assay at) [Miller 2005]
Temperature optimum in Entamoeba histolytica: 37 °C (assay at) [Miller 2005]
Crystal structure in Entamoeba histolytica: purified recombinant enzyme free or in complex with ATP analogue AMP-PCP and substrate inositol-1,3,4-trisphosphate in presence of Mg2+, 30 mg/ml protein in 25 mM Tris-HCl, pH 8.0, 150 mM NaCl, and 10 mM DTT, mixed with a solution containing 20% PEG 3000, 0.1 M Tris-HCl, pH 7.5, and 0.1 M Ca(OAc)2, several months, crystals are seeded into sitting drops of 15 mg/ml protein, 25% PEG 3350, 5% PEG 400, 0.1 M Bis-Tris, pH 5.5, 10 mM DTT, and 10 mM L-cysteine, with or without ligands added as 10 mM AMP-PCP, 10 mM MgCl2, and 5 mM inositol-1,3,4-trisphosphate, direct X-ray diffraction analysis after this step or further seeding adding ADP and other ligands, overview, X-ray diffraction structure determination and analysis at 1.2-2.0 A resolution [Miller 2005]
Cloning in Entamoeba histolytica: DNA and amino acid sequence determination and analysis, expression as GST-tagged enzyme in bacteria [Field 2000]; expression of GST-tagged wild-type enzyme and of mutant enzymes in Escherichia coli [Miller 2005]
Purification in Entamoeba histolytica: recombinant GST-tagged enzyme, the GST-tag is cleaved off by treatment with GST-3Cpro [Field 2000]; recombinant GST-tagged enzyme from Escherichia coli by glutathione affinity chromatography and gel filtration [Miller 2005]
Names used in Entamoeba histolytica: Ins(1,3,4)P3 5/6-kinase [Field 2000]; IP56K [Miller 2005]; the enzyme belongs to the ATP-grasp family [Miller 2005]

Protein in Rattus norvegicus: studied in [Abdullah 1992]
Substrates and products in Rattus norvegicus: ATP + 1D-myo-inositol-1,3,4-trisphosphate -> ADP + 1D-myo-inositol-1,3,4,5-tetrakisphosphate (5fold lower activity compared to 1D-myo-inositol-1,3,4,6-tetrakisphosphate formation) [Abdullah 1992]; ATP + 1D-myo-inositol-1,3,4-trisphosphate -> ADP + 1D-myo-inositol-1,3,4,6-tetrakisphosphate (5fold higher activity compared to 1D-myo-inositol-1,3,4,5-tetrakisphosphate formation) [Abdullah 1992]
Cofactors in Rattus norvegicus: ATP [Abdullah 1992]
Metals and ions in Rattus norvegicus: Mg2+ [Abdullah 1992]
Activators (+) in Rattus norvegicus: enzyme activity is unaffected by protein kinase C, protein kinase A, and Ca2+/calmodulin [Abdullah 1992]
Inhibitors (-) in Rattus norvegicus: 1D-myo-inositol-1,3,4,5-tetrakisphosphate (competitive) [Abdullah 1992]; 1D-myo-inositol-1,3,4,6-tetrakisphosphate (competitive) [Abdullah 1992]; enzyme activity is unaffected by protein kinase C, protein kinase A, and Ca2+/calmodulin [Abdullah 1992]
Ki in Rattus norvegicus: 0.002-0.003 mM for 1D-myo-inositol-1,3,4,6-tetrakisphosphate (pH 7.2, 37°C, versus 1D-myo-inositol-1,3,4-trisphosphate) [Abdullah 1992]; 0.003-0.004 mM for 1D-myo-inositol-1,3,4,5-tetrakisphosphate (pH 7.2, 37°C, versus 1D-myo-inositol-1,3,4-trisphosphate) [Abdullah 1992]
KM in Rattus norvegicus: kinetics [Abdullah 1992]
Specific activity in Rattus norvegicus: 1780 µmol/min/mg (purified enzyme, determination of 5-kinase and 6-kinase activities) [Abdullah 1992]
Localisation in Rattus norvegicus: cytosol [Abdullah 1992]
Source tissue in Rattus norvegicus: liver [Abdullah 1992]
Subunits in Rattus norvegicus: x * 36000, SDS-PAGE [Abdullah 1992]
Molecular weight in Rattus norvegicus: 36000 Da (x * 36000, SDS-PAGE) [Abdullah 1992]
pH optimum in Rattus norvegicus: 7.2 (assay at) [Abdullah 1992]
Temperature optimum in Rattus norvegicus: 37 °C (assay at) [Abdullah 1992]
Stability in Rattus norvegicus: addition of 1 mM ATP at pH 6.1 stabilizes the enzyme during purification [Abdullah 1992]
Purification in Rattus norvegicus: 26171fold from liver by polyethylene glycol precipitation, ion exchange chromatography and heparin and inositol hexakisphosphate affinity chromatograpies [Abdullah 1992]
Names used in Rattus norvegicus: inositol-1,3,4-trisphosphate kinase [Abdullah 1992]

Protein in Oryza sativa: ITPK2 (A1KXK8) (expression of OsITL1 in tobacco) [Niu 2008]; ITPK2 (Q10PL5) (putative) [Du 2011]
Natural substrates and products in Oryza sativa: 1D-myo-inositol 1,3,4-trisphosphate + ATP -> 1D-myo-inositol 1,3,4,5-tetrakisphosphate + ADP (key enzyme in the inositol phosphate pathway and a negative regulator of osmotic stress signaling) [Niu 2008]; 1D-myo-inositol 1,3,4-trisphosphate + ATP -> 1D-myo-inositol 1,3,4,6-tetrakisphosphate + ADP (key enzyme in the inositol phosphate pathway and a negative regulator of osmotic stress signaling) [Niu 2008]
Cofactors in Oryza sativa: ATP [Niu 2008]
Metals and ions in Oryza sativa: NaCl (Induced gene expression in rice by 200 mM. Level of relative germination in the two T3 transgenic tobacco lines overexpressing the OsITL1 gene is approximately 20-30% lower than that in the wild-type lines in the presence of 100 mM NaCl. In presence of 150 or 200 mM NaCl, seedling development is more significantly inhibited in transgenic tobacco plants than in wild-type plants. Transgenic plants that overexpress OsITL1 are more sensitive to NaCl stress during seed germination and early seedling development. The leaves of the transgenic seedlings show complete bleaching or extensive chlorosis after 7 days of exposure to 200 Mm NaCl) [Niu 2008]
Activators (+) in Oryza sativa: dehydration induces gene expression [Niu 2008]
Function in Oryza sativa: physiological function (T-DNA insertion in a gene encoding a putative inositol 1,3,4-trisphosphate 5/6-kinase, i.e. ITPK2, dsm3, leads to a drought- and salt-hypersensitive mutant. Under drought stress conditions, the mutant has significantly less accumulation of osmolytes such as proline and soluble sugar and shows significantly reduced root volume, spikelet fertility, biomass, and grain yield with concomittant increase in malondialdehyde level Overexpression of DSM3 in rice results in drought- and salt-hypersensitive phenotypes and physiological changes similar to those in the mutant. Inositol trisphosphate level is decreased in the overexpressors under normal condition and drought stress) [Du 2011]
Expression in Oryza sativa: up-regulated (transcript level is induced about tenfold by drought and salt treatments and about 29fold induced by by abscisic acid, but only slightly induced by heat shock) [Du 2011]
Localisation in Oryza sativa: endoplasmic reticulum [Du 2011]
Source tissue in Oryza sativa: seedling (use for extraction of the OsITL1 gene) [Niu 2008]
Subunits in Oryza sativa: x * 38800, calculated [Du 2011]
Molecular weight in Oryza sativa: 38700 Da (predicted) [Niu 2008]; 38800 Da (x * 38800, calculated) [Du 2011]
Cloning in Oryza sativa: Cloning and transformation of tobacco plants (Nicotiana tabacum L. cv. K326) [Niu 2008]
Names used in Oryza sativa: 1,3,4-trisphosphate 5/6-kinase [Niu 2008]; 5/6-kinase [Niu 2008]; OsITL1 [Niu 2008]

Protein in Oryza sativa Japonica Group: ITPK6 (Q0J0B2) [Jiang 2019]
Natural substrates and products in Oryza sativa Japonica Group: ATP + 1D-myo-inositol 1,3,4-trisphosphate -> ADP + 1D-myo-inositol 1,3,4,5-tetrakisphosphate [Jiang 2019]; ATP + 1D-myo-inositol 1,3,4-trisphosphate -> ADP + 1D-myo-inositol 1,3,4,6-tetrakisphosphate [Jiang 2019]
Cofactors in Oryza sativa Japonica Group: ATP [Jiang 2019]
Metals and ions in Oryza sativa Japonica Group: Mg2+ (required) [Jiang 2019]
Function in Oryza sativa Japonica Group: evolution (OsITPK6 belongs to subgroup III, with 12 exons and 11 introns, of the OsITPK gene family. ITPK6 is a unique gene in the ITPK gene family) [Jiang 2019]; malfunction (mutation of OsITPK6 not only significantly reduces the accumulation of IP6 in rice grains but also impairs plant growth and tolerance to abiotic stress. Nucleotide substitutions of gene OsITPK6 can significantly lower the phytic acid content in rice grains. Impact of ositpk6 mutations on plant growth and seed germination, panicle phenotype of mutant OsITPK6 and wild-type plants, overview. There is no significant difference in the number of leaves and roots with or without stress treatment between ositpk6_1 and wild-type) [Jiang 2019]
Expression in Oryza sativa Japonica Group: there is no significant difference in the number of leaves and roots with or without stress treatment between ositpk6_1 and wild-type [Jiang 2019]
Variants in Oryza sativa Japonica Group: OsITPK6 mutants are generated by CRISPR/Cas9-mediated mutagenesis, generation of 23 hygromycin phosphotransferase (HPT)-positive T0 plants transformed with the CRISPR/Cas9 vector pH-itpk6. Genotyping of gene ITPK6, the ositpk6_1 (a 6-nt in-frame deletion) mutation results in the loss of two amino acids at positions 91 to 92. In contrast, all the other three mutations, i.e. ositpk6_2 (a 1-nt insertion), ositpk6_3 (a 5-nt deletion), and ositpk6_4 (a 2-nt deletion), generate a premature stop codon almost right after the mutation site and, hence, significantly shorten the encoded proteins. Consequently, the ositpk6_2, _3 and _4 mutant alleles are predicted to produce proteins of only 105, 103, and 104 amino acids, respectively. The two amino acids missing in the ositpk6_1 mutant are located in a highly conserved segment, suggesting the mutation of ositpk6_1 might have a potential functional consequence. Plant growth of mutants ositpk6_2, _3, and _4 is significantly impaired. Their panicles are significantly shorter (30.1%, 28.8%, and 29.1%, respectively) compared to wild-type parental cultivar Xidao 1, phenotypes, overview. Numbers and lengths of root from mutant plants are reduced under salt stress compared to wild-type [Jiang 2019]; P522L (ositpk6 mutant, the line with the P522L amino acid substitution has agronomic performance (seed weight, germination, and seedling growth) similar to that of its wild-type parent) [Jiang 2019]
Cloning in Oryza sativa Japonica Group: gene ositpk6, sequence comparisons, expression analysis [Jiang 2019]
Application in Oryza sativa Japonica Group: agriculture (OsITPK6 can be a desirable target of mutagenesis for breeding yield-competitive lpa rice) [Jiang 2019]
Names used in Oryza sativa Japonica Group: inositol 1,3,4-trisphosphate 5/6-kinase [Jiang 2019]; inositol 1,3,4-trisphosphate 5/6-kinase6 [Jiang 2019]; ITPK [Jiang 2019]; see also EC 2.7.1.134 [Jiang 2019]; Os09g0518700 (locus name) [Jiang 2019]; OsITPK6 [Jiang 2019]

Protein in Gloiopeltis furcata: studied in [Liu 2019]
Natural substrates and products in Gloiopeltis furcata: ATP + 1D-myo-inositol 1,3,4-trisphosphate -> ADP + 1D-myo-inositol 1,3,4,5-tetrakisphosphate [Liu 2019]; ATP + 1D-myo-inositol 1,3,4-trisphosphate -> ADP + 1D-myo-inositol 1,3,4,6-tetrakisphosphate [Liu 2019]
Substrates and products in Gloiopeltis furcata: ATP + 1D-myo-inositol 3,4,5,6-tetrakisphosphate <=> ADP + 1D-myo-inositol 1,3,4,5,6-pentakisphosphate [Liu 2019]; ITPK can also interconvert Ins (3,4,5,6)P4 and Ins (1,3,4,5,6)P5 within a substrate cycle to regulate the concentration of Ins (3,4,5,6)P4 [Liu 2019]
Function in Gloiopeltis furcata: metabolism (pathways enriched analysis indicates that the ubiquitin-mediated proteolysis pathway (UPP) and phosphatidylinositol (PI) signaling system are crucial for a successful transcriptional response in Gloiopeltis furcata to simulated natural tidal changes with twoconsecutive dehydration-rehydration cycles, overview. Genes encoding ubiquitin-protein ligase E3 (E3-1), SUMO-activating enzyme sub-unit 2 (SAE2), calmodulin (CaM), and inositol-1,3,4-trisphosphate 5/6-kinase (ITPK) are the hub genes which respond positively to two successive dehydration treatments. Network-based interactions with hub genes indicate that transcription factor (e.g. TFIID), RNA modification (e.g. DEAH) and osmotic adjustment (e.g. MIP, ABC1, Bam1) are related to these two pathways. The PI signal connected with Ca2+/CaM pathway responds to dehydration, and the role of CaM and ITPK in signal transduction) [Liu 2019]; physiological function (enzyme ITPK is the key regulatory enzyme at the branch point for the synthesis of InsP4 isomers [e.g. Ins(1,3,4,5)P4, Ins(1,3,4,6)P4 and Ins(3,4,5,6)P4], inositol pentakisphosphate (InsP5) and inositol hexaphosphate (InsP6). Ins (3,4,5,6)P4 can act as second messenger and play important roles in signal transduction) [Liu 2019]
Expression in Gloiopeltis furcata: up-regulated (successive dehydration treatment induces the enzyme expression in red sea weed) [Liu 2019]
Source tissue in Gloiopeltis furcata: expression pattern of gene ITPK as a drought-related hub gene [Liu 2019]
Cloning in Gloiopeltis furcata: gene itpk, quantitative RT-PCR enzyme expression analysis [Liu 2019]
Names used in Gloiopeltis furcata: ITPK [Liu 2019]

Protein in Entamoeba histolytica HM-1: ITPK1 (Q9XYQ1) [Field 2000]
Natural substrates and products in Entamoeba histolytica HM-1: ATP + 1D-myo-inositol-1,3,4-trisphosphate -> ADP + 1D-myo-inositol-1,3,4,5-tetrakisphosphate [Field 2000]; ATP + 1D-myo-inositol-1,3,4-trisphosphate -> ADP + 1D-myo-inositol-1,3,4,6-tetrakisphosphate [Field 2000]
Substrates and products in Entamoeba histolytica HM-1: ATP + 1D-myo-inositol-1,3,4-trisphosphate -> ADP + 1D-myo-inositol-1,3,4,5-tetrakisphosphate (product: the formation of 1D-myo-inositol-1,3,4,6-tetrakisphosphate is slightly preferred compared to formation of 1D-myo-inositol-1,3,4,5-tetrakisphosphate, ratio 1.5:1) [Field 2000]; ATP + 1D-myo-inositol-1,3,4-trisphosphate -> ADP + 1D-myo-inositol-1,3,4,6-tetrakisphosphate (product: the formation of 1D-myo-inositol-1,3,4,6-tetrakisphosphate is slightly preferred compared to formation of 1D-myo-inositol-1,3,4,5-tetrakisphosphate, ratio 1.5:1) [Field 2000]; the enzyme also preferably performs the phosphoinositol trisphosphate 3-kinase reaction with 1D-myo-inositol-1,4,5-trisphosphate as substrate, EC 2.7.1.127, no activity with 1D-myo-inositol-1,4-bisphosphate [Field 2000]

Protein in Mus musculus: studied in [Wilson 2009]
Function in Mus musculus: malfunction (required for proper development of the neural tube and axial mesoderm) [Wilson 2009]
Expression in Mus musculus: developmental expression [Wilson 2009]
Names used in Mus musculus: inositol 1,3,4-triphosphate 5/6-kinase [Wilson 2009]

Protein in Arabidopsis thaliana Col-0: ITPK3 (Q9SUG3) (108 accessions, gene itpk3-1) [Chen 2016]
Natural substrates and products in Arabidopsis thaliana Col-0: ATP + 1D-myo-inositol 1,3,4-trisphosphate -> ADP + 1D-myo-inositol 1,3,4,5-tetrakisphosphate [Chen 2016]; ATP + 1D-myo-inositol 1,3,4-trisphosphate -> ADP + 1D-myo-inositol 1,3,4,6-tetrakisphosphate [Chen 2016]
Substrates and products in Arabidopsis thaliana Col-0: the enzyme also performs the reaction of EC 2.7.1.134, phosphorylation of position 1 of 1D-myo-inositol 3,4,5,6-tetrakisphosphate [Chen 2016]

References:
[Wilson 1996] Wilson, M.P.; Majerus, P.W. Isolation of inositol 1,3,4-trisphosphate 5/6-kinase, cDNA cloning, and expression of the recombinant enzyme (1996), J. Biol. Chem., 271, 11904-11910.
[Abdullah 1992] Abdullah, M.; Hughes, P.J.; Craxton, A.; Gigg, R.; Desai, T.; Marecek, J.F.; Prestwich, G.D.; Shears, S.B. Purification and characterization of inositol-1,3,4-trisphosphate 5/6-kinase from rat liver using an inositol hexakisphosphate affinity column (1992), J. Biol. Chem., 267, 22340-22345.
[Wilson 2001] Wilson, M.P.; Sun, Y.; Cao, L.; Majerus, P.W. Inositol 1,3,4-trisphosphate 5/6-kinase is a protein kinase that phosphorylates the transcription factors c-Jun and ATF-2 (2001), J. Biol. Chem., 276, 40998-41004.
[Field 2000] Field, J.; Wilson, M.P.; Mai, Z.; Majerus, P.W.; Samuelson, J. An Entamoeba histolytica inositol 1,3,4-trisphosphate 5/6-kinase has a novel 3-kinase activity (2000), Mol. Biochem. Parasitol., 108, 119-123.
[Miller 2005] Miller, G.J.; Wilson, M.P.; Majerus, P.W.; Hurley, J.H. Specificity determinants in inositol polyphosphate synthesis: crystal structure of inositol 1,3,4-trisphosphate 5/6-kinase (2005), Mol. Cell, 18, 201-212.
[Niu 2008] Niu, X.; Chen, Q.; Wang, X. OsITL1 gene encoding an inositol 1,3,4-trisphosphate 5/6-kinase is a negative regulator of osmotic stress signaling (2008), Biotechnol. Lett., 30, 1687-1692.
[Wilson 2009] Wilson, M.P.; Hugge, C.; Bielinska, M.; Nicholas, P.; Majerus, P.W.; Wilson, D.B. Neural tube defects in mice with reduced levels of inositol 1,3,4-trisphosphate 5/6-kinase (2009), Proc. Natl. Acad. Sci. USA, 106, 9831-9835.
[Du 2011] Du, H.; Liu, L.; You, L.; Yang, M.; He, Y.; Li, X.; Xiong, L. Characterization of an inositol 1,3,4-trisphosphate 5/6-kinase gene that is essential for drought and salt stress responses in rice (2011), Plant Mol. Biol., 77, 547-563.
[Chen 2016] Chen, X.; Yuan, L.; Ludewig, U. Natural genetic variation of seed micronutrients of Arabidopsis thaliana grown in zinc-deficient and zinc-amended soil (2016), Front. Plant Sci., 7, 1070.
[Liu 2019] Liu, S.; Hu, Z.; Zhang, Q.; Yang, X.; Critchley, A.; Duan, D. PI signal transduction and ubiquitination respond to dehydration stress in the red seaweed Gloiopeltis furcata under successive tidal cycles (2019), BMC Plant Biol., 19, 516 .
[Jiang 2019] Jiang, M.; Liu, Y.; Liu, Y.; Tan, Y.; Huang, J.; Shu, Q. Mutation of inositol 1,3,4-trisphosphate 5/6-kinase6 impairs plant growth and phytic acid synthesis in rice (2019), Plants (Basel), 8, 114 .